2-(4-(5-(3,4-diethoxyphenyl)-1,2,4-oxadiazol-3-yl)-2,3-dihydro-1H-inden-1-yl amino)ethanol
organism not stated, Comparative Toxicogenomics Database, MeSH C532995

Interactions in context:
- 2-(4-(5-(3,4-diethoxyphenyl)-1,2,4-oxadiazol-3-yl)-2,3-dihydro-1H-inden-1-yl amino)ethanol affects the localization of and results in increased ubiquitination of S1PR1 protein (PMID 25880547)
